Relations of Homo sapiens DDX49 in Comparative Toxicogenomics Database, through Pathway Commons

DDX49 is affected by Selenium [PMID 19244175]; amiodarone [PMID 19774075]; aristolochic acid A [PMID 33212167]; atrazine [PMID 22378314]; bisphenol A [PMID 33376534]; cyclosporin A [PMID 20106945, 25562108]; doxorubicin [PMID 29803840]; ivermectin [PMID 32959892]; ribonucleotide; sunitinib [PMID 31533062]; tunicamycin [PMID 22378314]; valproic acid [PMID 23179753, 25979313, 29154799].